Reaction: Lipopolysaccharide O:9 46: Lipid A - [Undecaprenyl-diphosphate-galactose-(alpha 1->3)-rhamnose-(alpha 1->4)-mannose-(alpha1->3)-tyvelose] 15 + undecaprenyl diphosphate = [Undecaprenyl-diphosphate-galactose-(alpha 1->3)-rhamnose-(alpha 1->4)-mannose-(alpha1->3)-tyvelose] 15 + Core oligosaccharide lipid A
Not balanced or not checked.
Compounds:
- Lipopolysaccharide O:9 46: Lipid A - [Undecaprenyl-diphosphate-galactose-(alpha 1->3)-rhamnose-(alpha 1->4)-mannose-(alpha1->3)-tyvelose] 15 (MNXM1092207; biggM:LPS9_46_ST)
- undecaprenyl diphosphate (MNXM1364680; chebi:53042), C55H92O7P2, charge 0, SMILES CC(C)=CCCC(C)=CCCC(C)=CCCC(C)=CCCC(C)=CCCC(C)=CCCC(C)=CCCC(C)=CCCC(C)=CCCC(C)=CCCC(C)=CCOP(=O)(O)OP(=O)(O)O
- [Undecaprenyl-diphosphate-galactose-(alpha 1->3)-rhamnose-(alpha 1->4)-mannose-(alpha1->3)-tyvelose] 15 (MNXM1092415; biggM:OA9_46_ST)
- Core oligosaccharide lipid A (MNXM47647; biggM:colipa), C176H307N2O100P4, charge -7, SMILES CCCCCCCCCCCCCC(=O)OC(CCCCCCCCCCC)CC(=O)OC1C(NC(=O)CC(CCCCCCCCCCC)OC(=O)CCCCCCCCCCC)C(OCC2OC(OP(=O)([O-])O)C(NC(=O)CC(O)CCCCCCCCCCC)C(OC(=O)CC(O)CCCCCCCCCCC)C2O)OC(COC2(C(=O)[O-])CC(OC3(C(=O)[O-])CC(OC4(C(=O)[O-])CC(O)C(O)C(C(O)CO)O4)C(OC4OC(C)C(O)C(O)C4O)C(C(O)CO)O3)C(OC3OC(C(O)CO)C(OP(=O)([O-])O)C(OC4OC(C(O)COC5OC(C(O)CO)C(O)C(O)C5O)C(OP(=O)([O-])O)C(OC5OC(COC6OC(CO)C(O)C(O)C6O)C(O)C(OC6OC(CO)C(O)C(O)C6OC6OC(COC7OC(C(O)CO)C(O)C(O)C7O)C(O)C(O)C6O)C5O)C4O)C3O)C(C(O)CO)O2)C1OP(=O)([O-])O

The same reaction in each source database:
- BiGG: H+ + Undecaprenyl diphosphate + Lipopolysaccharide O:9 46: Lipid A - [Undecaprenyl-diphosphate-galactose-(alpha 1->3)-rhamnose-(alpha 1->4)-mannose-(alpha1->3)-tyvelose] 15 = Core oligosaccharide lipid A + [Undecaprenyl-diphosphate-galactose-(alpha 1->3)-rhamnose-(alpha 1->4)-mannose-(alpha1->3)-tyvelose] 15

Names: Short O-antigen polysaccharide consisting of 15 repeat units group O:9 46 to lipopolysaccharide ligase

Source identifiers: BiGG OA9_46LST
MetaNetX MNXR160127
